Mechanisms involved in the development of resistance of tumor cells to all platinum compounds
Multi-Pathway Study for Oxaliplatin Resistance Reduction. Tong Ye, et al. Curr Issues Mol Biol. 2025 Mar;47(3). PMC11941373, F2

(A) Mechanisms involved in the development of resistance of tumor cells to all platinum compounds. (B) Process and results of oxaliplatin binding to DNA after entering the cell. (C) Epigenetic mechanisms of desensitization pathways for cancer chemotherapy resistance. Created using BioGDP.com [35]

Candidate Homo sapiens genes, from OCR of the figure and alias matching: FGFR1, POLE4, POLD4, H3P5, NPR2
